Pathway figure: Signaling pathways for PDGF-induced proliferation in PSCs
Paper: Activation of JAK-STAT pathway is required for platelet-derived growth factor-induced proliferation of pancreatic stellate cells. Atsushi Masamune, et al. World J Gastroenterol. 2005 Jun 14;11(22):3385-3391. PMC4315992, Figure 8
Candidate Homo sapiens genes, from OCR of the figure and alias matching: SRC, STAT1, JAK2, STAT3
